CSNK2A1 (Homo sapiens): relations recorded in HumanCyc
The pairs below are inferred automatically from reactions and complexes. Any citations are for those, not for the pair itself.

CSNK2A1 catalyses a step that follows the step catalysed by OGA [PMID 11788610].